Reaction: Pinolenic acid (18:3(5Z,9Z,12Z)) + L-2-Lysophosphatidylethanolamine = Phosphatidylethanolamine (18:0/18:3(5Z,9Z,12Z)) + H2O
Not balanced or not checked.
Compounds:
- Pinolenic acid (18:3(5Z,9Z,12Z)) (MNXM145797; biggM:pa)
- L-2-Lysophosphatidylethanolamine (MNXM728376; seedM:cpd12547), C6H13NO7P*, charge 0, SMILES [*]C(=O)OC[C@@H](O)COP(=O)([O-])OCC[NH3+]
- Phosphatidylethanolamine (18:0/18:3(5Z,9Z,12Z)) (MNXM145916; biggM:pe1801835Z9Z12Z)
- H2O (WATER; mnx:WATER), H2O, charge 0, SMILES [H]O[H]

The same reaction in each source database:
- ModelSEED: H2O + phosphatidylethanolamine (18:0/18:3(5Z,9Z,12Z)) = H+ + L-2-Lysophosphatidylethanolamine + pinolenic acid (18:3(5Z,9Z,12Z))

Names: phospholipase A2 (18:0/18:3(5Z,12Z,15Z)); R_PLPSA21801835Z9Z12Z

Source identifiers: ModelSEED rxn35185
MetaNetX MNXR180872
